EC 1.1.1.107: pyridoxal 4-dehydrogenase

Class: Oxidoreductases (EC 1.-.-.-) > Acting on the CH-OH group of donors (EC 1.1.-.-) > With NAD(+) or NADP(+) as acceptor (EC 1.1.1.-)
Reaction catalysed:
- pyridoxal + NAD(+) = 4-pyridoxolactone + NADH + H(+)
Rhea reactions: pyridoxal + NAD(+) = 4-pyridoxolactone + NADH + H(+) (RHEA:21336)
Comments:
- The enzyme acts on the hemiacetal form of the substrate.
Pathways recorded on its proteins:
- Cofactor degradation; B6 vitamer degradation; 4-pyridoxate from pyridoxal (2)

Swiss-Prot proteins (2 in 2 organisms):
- Mesorhizobium japonicum (strain LMG 29417 / CECT 9101 / MAFF 303099) (Mesorhizobium loti (strain MAFF 303099)): pldh-t (Q988B7)
- Microbacterium luteolum (Aureobacterium luteolum): pld1 (Q76KC2)
